CYP2AB1P (Homo sapiens): relations recorded in Comparative Toxicogenomics Database

CYP2AB1P is affected by dibutyl phthalate [PMID 37703926].